toluene monooxygenase system protein B
KEGG ortholog K15761
Symbol: tmoB, tbuU, touB
EC: 1.14.13.236, 1.14.13.-

[Reactions catalysed]
* Benzyl alcohol + 2 Oxidized ferredoxin + H2O <=> Toluene + Oxygen + 2 Reduced ferredoxin + 2 H+ (R02550)
* Toluene + Oxygen + NADPH + H+ <=> 3-Cresol + NADP+ + H2O (R03562)
* Toluene + NADH + H+ + Oxygen <=> 4-Cresol + NAD+ + H2O (R05666)

[Pathways]
* Toluene degradation (map00623)
* Metabolic pathways (map01100)
* Microbial metabolism in diverse environments (map01120)
* Degradation of aromatic compounds (map01220)

[Modules]
* Toluene degradation, toluene => benzoate (M00538)

[Functional classification]
* Enzymes > 1. Oxidoreductases > 1.14  Acting on paired donors, with incorporation or reduction of molecular oxygen > 1.14.13  With NADH or NADPH as one donor, and incorporation of one atom of oxygen into the other donor > 1.14.13.236  toluene 4-monooxygenase

[References]
* Yen KM et al. Cloning and characterization of a Pseudomonas mendocina KR1 gene cluster encoding toluene-4-monooxygenase. J Bacteriol 173:5315-27 (1991) PMID:1885512
* Yen KM and Karl MR. Identification of a new gene, tmoF, in the Pseudomonas mendocina KR1 gene cluster encoding toluene-4-monooxygenase. J Bacteriol 174:7253-61 (1992) PMID:1429451
